MNXR177520: RXN-9616.c

Reaction: (9Z,12Z)-hexadecadienoyl-CoA (MNXM10467) = (9Z)-hexadecenoyl-CoA (MNXM1364251)
Not balanced or not checked.
Compounds:
- (9Z,12Z)-hexadecadienoyl-CoA (MNXM10467; chebi:76552), C37H58N7O17P3S, charge -4, SMILES CCC/C=C\C/C=C\CCCCCCCC(=O)SCCNC(=O)CCNC(=O)[C@H](O)C(C)(C)COP(=O)([O-])OP(=O)([O-])OC[C@H]1O[C@@H](N2C=NC3=C2N=CN=C3N)[C@H](O)[C@@H]1OP(=O)([O-])[O-]
- (9Z)-hexadecenoyl-CoA (MNXM1364251; chebi:61540), C37H60N7O17P3S, charge -4, SMILES CCCCCC/C=C\CCCCCCCC(=O)SCCNC(=O)CCNC(=O)[C@H](O)C(C)(C)COP(=O)([O-])OP(=O)([O-])OC[C@H]1O[C@@H](N2C=NC3=C2N=CN=C3N)[C@H](O)[C@@H]1OP(=O)([O-])[O-]
EC numbers: 1.14.99.-

The same reaction in each source database:
- ModelSEED rxn25703 (RXN-9616.c): 16:1-delta9-CoA = 2 H+ + 16:2-delta9,12-CoA
